# JUP
Type: protein
Organism: Homo sapiens
Identifier: P14923
Protein name: Junction plakoglobin

Curated causal relations that act on it:
FER (Tyrosine-protein kinase Fer) up-regulates the activity of JUP by phosphorylation at Tyr550 (AAGTQQPyTDGVRME).
  Evidence (PMID 14517306; Rattus norvegicus, IEC-18 cell): The tyrosine kinase Fer, which modifies beta-catenin Tyr142, lessening its association with alpha-catenin, phosphorylates plakoglobin Tyr549 and exerts the contrary effect: it raises the binding of plakoglobin to alpha-catenin. Fer stimulation, through modification of Tyr549, causes diminished binding of plakoglobin to components of desmosomes (desmoplakin) and increased interaction with adherens junction proteins (α-catenin)

FYN (Tyrosine-protein kinase Fyn) up-regulates the activity of JUP by phosphorylation at Tyr550 (AAGTQQPyTDGVRME).
  Evidence (PMID 14517306; Rattus norvegicus): Phosphorylation of plakoglobin by Fer and Fyn kinases decreases plakoglobin-desmoplakin interaction and increases plakoglobin-α-catenin association. Fyn mainly phosphorylated Tyr549 and that it phosphorylated Tyr133 with a much lower activity

SRC (Proto-oncogene tyrosine-protein kinase Src) up-regulates the activity of JUP by phosphorylation at Tyr644 (RNEGTATyAAAVLFR).
  Evidence (PMID 14517306; Homo sapiens): Tyrosine phosphorylation of plakoglobin causes contrary effects on its association with desmosomes and adherens junction components and modulates beta-catenin-mediated transcriptionFor instance, Src, which mainly phosphorylates Tyr86 in beta-catenin, modifies Tyr643 in plakoglobin, decreasing the interaction with E-cadherin and alpha-catenin and increasing the interaction with the alpha-catenin-equivalent protein in desmosomes, desmoplakin.

CTNNA3 (Catenin alpha-3) up-regulates the quantity of JUP by relocalization.
  Evidence (PMID 21598020; Homo sapiens, colonic cancer cell): Overexpression of CTNNA3 in a CTNNA1 negative colon carcinoma cell line resulted in the reassembly of the adherens and tight junctions through the recruitment of CTNNA3 interacting partners such as E-cadherin, β-catenin, plakoglobin, and ZO-14

α-Catenin (protein family: CTNNA2, CTNNA1, CTNNA3) up-regulates the quantity of JUP by relocalization.
  Evidence (PMID 21598020; Homo sapiens, colonic cancer cell): Overexpression of CTNNA3 in a CTNNA1 negative colon carcinoma cell line resulted in the reassembly of the adherens and tight junctions through the recruitment of CTNNA3 interacting partners such as E-cadherin, β-catenin, plakoglobin, and ZO-14

FER (Tyrosine-protein kinase Fer) down-regulates the activity of JUP by phosphorylation at Tyr550 (AAGTQQPyTDGVRME).
  Evidence (PMID 14517306; Rattus norvegicus, IEC-18 cell): The tyrosine kinase Fer, which modifies beta-catenin Tyr142, lessening its association with alpha-catenin, phosphorylates plakoglobin Tyr549 and exerts the contrary effect: it raises the binding of plakoglobin to alpha-catenin. Fer stimulation, through modification of Tyr549, causes diminished binding of plakoglobin to components of desmosomes (desmoplakin) and increased interaction with adherens junction proteins (α-catenin)

FYN (Tyrosine-protein kinase Fyn) down-regulates the activity of JUP by phosphorylation at Tyr550 (AAGTQQPyTDGVRME).
  Evidence (PMID 14517306; Rattus norvegicus): Phosphorylation of plakoglobin by Fer and Fyn kinases decreases plakoglobin-desmoplakin interaction and increases plakoglobin-α-catenin association. Fyn mainly phosphorylated Tyr549